Organism: Methanobrevibacter smithii (strain ATCC 35061 / DSM 861 / OCM 144 / PS)

Sub-pathway: glycine from L-serine
Step 1 of 1: Serine hydroxymethyltransferase, gene glyA (Msm_1337), UniProt A5UMW4, EC 2.1.2.-
  5,10-methylenetetrahydromethanopterin + glycine + H2O = 5,6,7,8-tetrahydromethanopterin + L-serine [RHEA:47104]
  Cofactors: pyridoxal 5'-phosphate
  Location: Cytoplasm
  Evidence for the pathway: by sequence model

Pathway: glycine biosynthesis (amino-acid biosynthesis) in Methanobrevibacter smithii (strain ATCC 35061 / DSM 861 / OCM 144 / PS).
